N-acetylgalactosaminyl-proteoglycan 3-beta-glucuronosyltransferase
Rhea reaction RHEA:54996

Enzyme classification: EC 2.4.1.226, N-acetylgalactosaminyl-proteoglycan 3-beta-glucuronosyltransferase
Equation: 3-O-{[beta-D-GalNAc-(1->4)-beta-D-GlcA-(1->3)](n)-beta-D-GalNAc-(1->4)-beta-D-GlcA-(1->3)-beta-D-Gal-(1->3)-beta-D-Gal-(1->4)-beta-D-Xyl}-L-seryl-[protein] + UDP-alpha-D-glucuronate = 3-O-{beta-D-GlcA-(1->3)-[beta-D-GalNAc-(1->4)-beta-D-GlcA-(1->3)](n)-beta-D-GalNAc-(1->4)-beta-D-GlcA-(1->3)-beta-D-Gal-(1->3)-beta-D-Gal-(1->4)-beta-D-Xyl}-L-seryl-[protein] + UDP + H(+)
Left side:
- 3-O-{[beta-D-GalNAc-(1->4)-beta-D-GlcA-(1->3)](n)-beta-D-GalNAc-(1->4)-beta-D-GlcA-(1->3)-beta-D-Gal-(1->3)-beta-D-Gal-(1->4)-beta-D-Xyl}-L-seryl-[protein]: POLYMER:14061; formula C34H53N2O27(C14H20NO11)n, charge (-1)(-1)n; polymer of CHEBI:138445
- UDP-alpha-D-glucuronate [UDP-α-D-glucuronate(3−)]: CHEBI:58052; formula C15H19N2O18P2, charge -3; SMILES O=C([O-])[C@H]1O[C@H](OP(=O)([O-])OP(=O)([O-])OC[C@H]2O[C@@H](n3ccc(=O)[nH]c3=O)[C@H](O)[C@@H]2O)[C@H](O)[C@@H](O)[C@@H]1O
Right side:
- 3-O-{beta-D-GlcA-(1->3)-[beta-D-GalNAc-(1->4)-beta-D-GlcA-(1->3)](n)-beta-D-GalNAc-(1->4)-beta-D-GlcA-(1->3)-beta-D-Gal-(1->3)-beta-D-Gal-(1->4)-beta-D-Xyl}-L-seryl-[protein]: POLYMER:14060; formula C40H60N2O33(C14H20NO11)n, charge (-2)(-1)n; polymer of CHEBI:138444
- UDP [UDP(3−)]: CHEBI:58223; formula C9H11N2O12P2, charge -3; SMILES O=c1ccn([C@@H]2O[C@H](COP(=O)([O-])OP(=O)([O-])[O-])[C@@H](O)[C@H]2O)c(=O)[nH]1
- H(+) [hydron]: CHEBI:15378; formula H, charge 1; SMILES [H+]
Status: approved, chemically balanced.
Cross-references: MetaCyc RXN-16324; KEGG R05931

Enzymes curated in Swiss-Prot (9 proteins, 6 organisms):
- Caenorhabditis elegans: mig-22, Chondroitin sulfate synthase mig-22 (P45895); sqv-5, Chondroitin sulfate synthase sqv-5 (Q7Z1Z1; experimental; PMID:12761549)
- Escherichia coli: kfoC, Chondroitin synthase (Q8L0V4; experimental; PMID:11943778)
- Homo sapiens (Human): CHSY3, Chondroitin sulfate synthase 3 (Q70JA7; experimental; PMID:12907687, PMID:42204168); CHSY1, Chondroitin sulfate synthase 1 (Q86X52; physiological direction left-to-right; experimental; PMID:11514575, PMID:12716890, PMID:42204168)
- Mus musculus (Mouse): Chsy3, Chondroitin sulfate synthase 3 (Q5DTK1); Chsy1, Chondroitin sulfate synthase 1 (Q6ZQ11; physiological direction left-to-right; by similarity)
- Pasteurella multocida: hyaD, Hyaluronan synthase (Q7BLV3)
- Pasteurella multocida (strain Pm70): fcbD, Chondroitin synthase (Q9CMP0; by similarity)

Literature: PMID:11943778, PMID:10818104, PMID:12145278, PMID:11514575
